Curated chemical-gene interactions, Comparative Toxicogenomics Database
Organism: Mus musculus

The compound results in increased expression of mRNA:
- Ccn2 (PMID 25690654)

The compound affects the localization of protein:
- Diaph1 (PMID 22918941)

The compound results in increased expression of protein:
- Tagln (PMID 15184395)

Effects on cell and tissue processes:
- the compound results in increased actin filament polymerization, in NIH 3T3 Cells (PMID 22918941)
- the compound results in decreased enucleate erythrocyte maturation, in Fetus, Liver, Erythroblasts (PMID 22271892)
- the compound results in increased positive regulation of actin filament polymerization, in Ovary (PMID 25690654)
- the compound results in increased positive regulation of ovarian follicle development, in Ovary (PMID 25690654)
- the compound results in increased positive regulation of protein import into nucleus, in Ovary (PMID 25690654)
- [the compound results in increased positive regulation of protein import into nucleus] which affects the localization of YAP1 protein, in Ovary (PMID 25690654)

Compound: jasplakinolide (MeSH C057531)
